MNXR118025: (+)-camphor 6-endo-hydroxylase

Reaction: 2 an oxidized putidaredoxin [iron-sulfur] cluster (MNXM12543) + (+)-6-endo-hydroxycamphor (MNXM741766) + H2O (WATER) = 2 a reduced putidaredoxin [iron-sulfur] cluster (MNXM163571) + 2 H(+) (MNXM1) + (1R,4R)-camphor (MNXM732948) + O2 (MNXM735438)
Mass and charge balanced.
Compounds:
- an oxidized putidaredoxin [iron-sulfur] cluster (MNXM12543; metacycM:Oxidized-Putidaredoxins), Fe2S2*8, charge 2, SMILES [*][*][Fe+3]1([*][*])[S-2][Fe+3]([*][*])([*][*])[S-2]1
- (+)-6-endo-hydroxycamphor (MNXM741766; chebi:64787), C10H16O2, charge 0, SMILES CC1(C)[C@H]2CC(=O)[C@]1(C)[C@H](O)C2
- H2O (WATER; mnx:WATER), H2O, charge 0, SMILES [H]O[H]
- a reduced putidaredoxin [iron-sulfur] cluster (MNXM163571; metacycM:Reduced-Putidaredoxins), Fe2S2*8, charge 1, SMILES [*][*][Fe+2]1([*][*])[S-2][Fe+3]([*][*])([*][*])[S-2]1
- H(+) (MNXM1; mnx:PROTON), H, charge 1, SMILES [H+]
- (1R,4R)-camphor (MNXM732948; chebi:15396), C10H16O, charge 0, SMILES CC1(C)[C@@H]2CC[C@@]1(C)C(=O)C2
- O2 (MNXM735438; chebi:15379), O2, charge 0, SMILES O=O
EC numbers: 1.14.15.10 ((+)-camphor 6-endo-hydroxylase)

The same reaction in each source database:
- MetaCyc RXN-13325: (R)-camphor + 2 a reduced putidaredoxin [iron-sulfur] cluster + dioxygen + 2 H+ => (+)-6-endo-hydroxycamphor + 2 an oxidized putidaredoxin [iron-sulfur] cluster + H2O
- ModelSEED rxn48455: O2 + 2 H+ + D-Camphor + 2 Reduced-Putidaredoxins = H2O + (+)-6-endo-hydroxycamphor + 2 Oxidized-Putidaredoxins
